Text mining of the figure suggests these Danio rerio genes: cbl, fas, ins, tsc2, rheb, mtor, elk1
Text mining of the figure suggests these Homo sapiens genes: CBL, FAS, FOXO1, INSR, INS, TSC2, RHEB, BAD, MTOR, ELF4, GRB2, ELK1
Text mining of the figure suggests these Mus musculus genes: Cbl, Acc, Fas, Foxo1, Insr, Tsc2, Ps, Rheb, Lar, Bad, Mtor, Elf4, Grb2, ras, Elk1, tp

Caption: The location of si:ch211-167b20.8, socs9, eif4e1c and CALML6 in the insulin signaling pathway. Zebrafish-specific si:ch211-167b20.8 and human-specific CALML6, encoding PP1 and PHK, respectively, which are two proteins that play opposite roles in insulin pathways. Zebrafish-specific genes are shaded in red, human-specific CALML6 is shown in the green box
Paper: A comparative genomics study of carbohydrate/glucose metabolic genes: from fish to mammals. Yuru Zhang, et al. BMC Genomics. 2018;19:246. PMC5896114, F4
Pathway figure: Location of si:ch211-167b20.8, socs9, eif4e1c and CALML6 in the insulin signaling pathway
